Relations of Homo sapiens VGLL1 in Comparative Toxicogenomics Database, through Pathway Commons
This database curates links between chemicals and genes. Its gene-to-gene pairs are inferred by rule, often only because both genes are linked to the same chemical, so the cited papers may not show a direct effect.

VGLL1 has its expression controlled by BMP4 [PMID 34480604]; EGF [PMID 34480604]; FGF1 [PMID 34480604]; FGF2 [PMID 34480604]; FGF9 [PMID 34480604]; HGF [PMID 34480604]; INHBA [PMID 34480604]; NOG [PMID 27188386]; TGFB1 [PMID 30165855]; WNT3A [PMID 34480604].
VGLL1 is affected by 17alpha-ethynylestradiol [PMID 18936297, 20170705, 23129252]; 17beta-estradiol [PMID 30165855]; 2-palmitoylglycerol [PMID 37199045]; 3,4-dichloroaniline [PMID 24172598]; CHIR 99021 [PMID 34480604]; L-ascorbic acid [PMID 34480604]; L-ascorbic acid 2-phosphate [PMID 34480604]; Resveratrol [PMID 23557933]; XAV939 [PMID 34480604]; aflatoxin B1 [PMID 27153756]; amphotericin B [PMID 28534445]; arotinoid acid [PMID 34480604]; benzo[a]pyrene [PMID 22316170, 27901495, 30157460]; bis(2-ethylhexyl) phthalate [PMID 31163220]; bisphenol A [PMID 20170705]; cortisol [PMID 34480604]; crocidolite asbestos [PMID 25351596]; cylindrospermopsin [PMID 24921660]; diuron [PMID 24172598]; dorsomorphin [PMID 27188386]; hydrogen peroxide [PMID 20044591]; mercury dibromide [PMID 26272509, 27188386]; p-chloromercuribenzoic acid [PMID 26272509, 27188386]; panobinostat [PMID 26272509, 27188386]; phenylmercury acetate [PMID 26272509, 27188386].
VGLL1 is affected by silicon dioxide [PMID 25351596]; sodium arsenite [PMID 34032870]; trichostatin A [PMID 24935251, 26272509, 27188386]; valproic acid [PMID 23179753, 24383497, 26272509, 27188386, 28001369, 29154799]; vorinostat [PMID 26272509, 27188386].